L-proline biosynthesis in Leptospira borgpetersenii serovar Hardjo-bovis (strain L550)

Class: Amino-acid biosynthesis

Sub-pathway: L-glutamate 5-semialdehyde from L-glutamate
Step 2 of 2: Gamma-glutamyl phosphate reductase, gene proA (LBL_0619), UniProt Q054P8, EC 1.2.1.41
  L-glutamate 5-semialdehyde + phosphate + NADP(+) = L-glutamyl 5-phosphate + NADPH + H(+) [RHEA:19541]
  Location: Cytoplasm
  Function: Catalyzes the NADPH-dependent reduction of L-glutamate 5-phosphate into L-glutamate 5-semialdehyde and phosphate. The product spontaneously undergoes cyclization to form 1-pyrroline-5-carboxylate.
  Evidence for the pathway: by sequence model
